BCL2L14 (BCL2-like 14 (apoptosis facilitator))
Signalling relations curated in SPIKE. Organism: Homo sapiens.

Upstream: TP53 activates (+) BCL2L14 by transcription regulation. Automated transfer [Riley 2008, PMID 18431400]
Interacts with: MELK [PMID 17280616]; BCL2L1 (IP) [PMID 16189514]